citrate:succinate antiporter
KEGG ortholog K09477
Symbol: citT

## Pathways
- Two-component system (map02020)

## Functional classification
- KEGG Orthology (KO) > Brite Hierarchies > Protein families: signaling and cellular processes > Transporters
- Transporters > Other transporters > Electrochemical potential-driven transporters

## Genes in model organisms
- Escherichia coli K-12 MG1655: citT

## Cross-references
- COG: COG0471
- TC: 2.A.47.3.2

## References
- Pos KM et al. The Escherichia coli citrate carrier CitT: a member of a novel eubacterial transporter family related to the 2-oxoglutarate/malate translocator from spinach chloroplasts. J Bacteriol 180:4160-5 (1998) PMID:9696764
